Familial partial lipodystrophy
Organism: Homo sapiens. WikiPathways WP5102.
Classified as: familial partial lipodystrophy type 2; familial partial lipodystrophy type 3; familial partial lipodystrophy type 4; familial partial lipodystrophy type 1; disease; familial partial lipodystrophy type 5; disease pathway; familial partial lipodystrophy; familial partial lipodystrophy type 6

Familial partial lipodystrophy (FPLD) is divided into six subtypes of the disease. It is not known yet which gene is mutated to cause FPLD type 1. Type 2 is caused by mutations in lamin A, which can be either through LMNA mutations or ZMPSTE24 mutations. Type 3 has been shown to be linked to PPARG mutations. The LIPE gene causes triacylglycerol breakdown. Mutations in this gene lead more breakdown and causes type 6 FPLD. CIDEC inhibits LIPE. Mutations in CIDEC lead to type 5 FPLD. PLIN1 stimulates CIDEC and mutations in this leads to type 4 FPLD. 

The phenotype related to all types of FPLD, is a loss of adipose tissue in the limbs and some metabolic abnormalities. With FPLD type 1 there is a loss of subcutaneous fat from the limbs. Patients with type 2 have an increased muscularity and a loss of fat in the limbs. There is also an accumulation of fat in the face and neck. In type 3 there is a loss of adipose tissue in the distal part of the limbs. Type 4 patients have shown to have small adipocytes, macrophage infiltration and fibrosis of adipose tissue. In type 5, there are small compartments in lipid droplets. Lastly, type 6 FPLD shows an increased visceral fat, hepatosteatosis, insulin resistance, and diabetes. Some patients may show muscular dystrophy and elevated serum creatine phosphokinase

How the pathway is wired:
- Familial partial lipodystrophy (FPLD) -> FPLD type 1
- Familial partial lipodystrophy (FPLD) -> FPLD type 2
- Familial partial lipodystrophy (FPLD) -> FPLD type 3
- Familial partial lipodystrophy (FPLD) -> FPLD type 4
- Familial partial lipodystrophy (FPLD) -> FPLD type 5
- Familial partial lipodystrophy (FPLD) -> FPLD type 6
- LMNA drives transcription or translation of Prelamin-A/C (LMNA):CAAX complex (PMID 17660942, 19956441)
- LMNA -> non-matured Lamin A (PMID 29989768, 30742913)
- Prelamin-A/C (LMNA):CAAX complex => Farnesyl:Prelamin-A/C (LMNA):CAAX complex (catalysed by FNTA; PMID 17660942)
- Farnesyl:Prelamin-A/C (LMNA):CAAX complex => Prelamin-A/C (LMNA):Farnesyl-L-cysteine complex (cleaved by ZMPSTE24; PMID 17660942)
- Prelamin-A/C (LMNA):Farnesyl-L-cysteine complex => Prelamin-A/C (LMNA):Farnesyl-L-cysteine complex (catalysed by ICMT; PMID 17660942)
- Prelamin-A/C (LMNA):Farnesyl-L-cysteine complex => Farnesyl-L-cysteine (PMID 17660942)
- Prelamin-A/C (LMNA):Farnesyl-L-cysteine complex => Lamin A (LMNA) (cleaved by ZMPSTE24; PMID 17660942)
- Lamin A (LMNA) binds Lamin A (LMNA):Lamin B2 (LMNB2):Lamin B1 (LMNB1) complex (PMID 21639948)
- Lamin A (LMNA):Lamin B2 (LMNB2):Lamin B1 (LMNB1) complex -> Nuclear Lamina (PMID 21639948)
- Nuclear Lamina -> DNA replication RNA transcription Cell cycle regulation Mehcanical support etc. (PMID 12921235)
- non-matured Lamin A -> FPLD type 2 (PMID 29989768, 30742913)
- Triacylglycerol => Diacylglycerol (catalysed by PNPLA2; PMID 31035700, 28404813)
- Diacylglycerol => Monoacylglycerol (catalysed by LIPE; PMID 31035700, 28404813)
- Monoacylglycerol -> FA and Glycerol (catalysed by MGLL; PMID 31035700, 28404813)
- Unknown gene -> FPLD type 1 (PMID 29989768, 30742913)
- PPARA drives transcription or translation of PLIN1 (PMID 25418138)
- PLIN1 -> FPLD type 4 (PMID 29989768, 30742913)
- PLIN1 stimulates CIDEC (PMID 25418138, 21633178)
- CIDEC -> FPLD type 5 (PMID 29989768, 30742913)
- CIDEC -| LIPE (PMID 33685683)
- LIPE => FPLD type 6 (PMID 29989768, 30742913)
- (PRRX1, GATA2, GATA3, STAT5B, KLF2) -| PPARG (Likely linked to FPLD3 development; PMID 30742913)
- PPARG => FPLD type 3 (PMID 29989768, 30742913)
- PPARG drives transcription or translation of CIDEC (PMID 30871156, 27995415)
- PPARG drives transcription or translation of (BANF1, LPL, FABP4) (PMID 30742913, 1406652)
- PPARG drives transcription or translation of CIDEA (PMID 30871156)
- (BANF1, LPL, FABP4) -> Adipogenesis Adipocyte survival (PMID 30742913)
- CIDEA -> Increased lipid storage Reduced lipolysis (PMID 24369348)
- ZMPSTE24 -> non-matured Lamin A (PMID 29989768)
- Insulin -> PI3K (PIK3CA) (PMID 21636835)
- PI3K (PIK3CA) -> MAPK9 (PMID 21636835)
- PI3K (PIK3CA) -> AKT2
- MAPK9 => CIDEC (PMID 21636835)
- AKT2 -| CIDEA (PMID 21636835)
- CEBPA stimulates PPARG; PPARG stimulates CEBPA (PMID 30742913)
- CEBPA drives transcription or translation of (BANF1, LPL, FABP4) (PMID 30742913, 1406652)
- (KLF9, KLF5, SREBF1) stimulates PPARG (PMID 30742913, 19841733)
- LMNB1:LMNB2 complex binds Lamin A (LMNA):Lamin B2 (LMNB2):Lamin B1 (LMNB1) complex

Members (30): LMNB1, BANF1, LPL, CEBPA, FABP4, PRRX1, KLF9, AKT2, KLF5, SREBF1, GATA2, GATA3, PNPLA2, STAT5B, MGLL, KLF2, LMNB2, CIDEA, PPARG, PPARA, MAPK9, PIK3CA, CIDEC, PLIN1, INS, LIPE, LMNA, ZMPSTE24, FNTA, ICMT

Compounds: Diacylglycerol, Farnesyl, Monoacylglycerol, CAAX, Farnesyl-L-cysteine, Triacylglycerol

Diagram labels: Legend; Mutations; Methylatioin; Disease; Metabolite; Gene/protein
References:
- Brey CW et al. (2009) Krüppel-like family of transcription factors: an emerging new frontier in fat biology Int J Biol Sci. PMID 19841733
- Slayton M et al. (2019) CIDE Proteins in Human Health and Disease. Cells. PMID 30871156
- Gao J et al. (2009) CAAX-box protein, prenylation process and carcinogenesis. Am J Transl Res. PMID 19956441
- Wu L et al. (2014) Cidea controls lipid droplet fusion and lipid storage in brown and white adipose tissue. Sci China Life Sci. PMID 24369348
- Townsend LK et al. (2017) Cycling our way to fit fat. Physiol Rep. PMID 28404813
- Jiao Y et al. (2017) Regulation of PPARγ and CIDEC expression by adenovirus 36 in adipocyte differentiation Mol Cell Biochem. PMID 27995415
- . PMID 31035700
- Dittmer TA et al. (2011) The lamin protein family. Genome Biol. PMID 21639948
- Greenberg AS et al. (2011) The role of lipid droplets in metabolic disease in rodents and humans. J Clin Invest. PMID 21633178
- Akinci B et al. (2000) Lipodystrophy Syndromes: Presentation and Treatment . PMID 29989768
- Cox LS et al. (2007) From old organisms to new molecules: integrative biology and therapeutic targets in accelerated human ageing. Cell Mol Life Sci. PMID 17660942
- Fan M et al. (2021) Inhibition of cell death inducing DNA fragmentation factor-α-like effector c (CIDEC) by tumor necrosis factor-α induces lipolysis and inflammation in calf adipocytes J Dairy Sci. PMID 33685683
- Broekema MF et al. (2019) Gene-gene and gene-environment interactions in lipodystrophy: Lessons learned from natural PPARγ mutants. Biochim Biophys Acta Mol Cell Biol Lipids. PMID 30742913
- Gruenbaum Y et al. (2003) The nuclear lamina and its functions in the nucleus. Int Rev Cytol. PMID 12921235
- Ito M et al. (2011) Differential regulation of CIDEA and CIDEC expression by insulin via Akt1/2- and JNK2-dependent pathways in human adipocytes. J Lipid Res. PMID 21636835
- Enerbäck S et al. (1992) Characterization of the human lipoprotein lipase (LPL) promoter: evidence of two cis-regulatory regions, LP-alpha and LP-beta, of importance for the differentiation-linked induction of the LPL gene during adipogenesis. Mol Cell Biol. PMID 1406652
- Langhi C et al. (2015) CIDEC/FSP27 is regulated by peroxisome proliferator-activated receptor alpha and plays a critical role in fasting- and diet-induced hepatosteatosis. Hepatology. PMID 25418138